15-methylhexadecasphinganine + ATP = 15-methylhexadecasphinganine 1-phosphate + ADP + H(+)
Rhea reaction RHEA:34747

Left side:
- 15-methylhexadecasphinganine [15-methylhexadecasphinganine(1+)]: CHEBI:70829; formula C17H38NO2, charge 1; SMILES CC(C)CCCCCCCCCCC[C@@H](O)[C@@H]([NH3+])CO
- ATP [ATP(4−)]: CHEBI:30616; formula C10H12N5O13P3, charge -4; SMILES Nc1ncnc2c1ncn2[C@@H]1O[C@H](COP(=O)([O-])OP(=O)([O-])OP(=O)([O-])[O-])[C@@H](O)[C@H]1O
Right side:
- 15-methylhexadecasphinganine 1-phosphate [15-methylhexadecasphinganine 1-phosphate(1−)]: CHEBI:71030; formula C17H37NO5P, charge -1; SMILES CC(C)CCCCCCCCCCC[C@@H](O)[C@@H]([NH3+])COP(=O)([O-])[O-]
- ADP [ADP(3−)]: CHEBI:456216; formula C10H12N5O10P2, charge -3; SMILES Nc1ncnc2c1ncn2[C@@H]1O[C@H](COP(=O)([O-])OP(=O)([O-])[O-])[C@@H](O)[C@H]1O
- H(+) [hydron]: CHEBI:15378; formula H, charge 1; SMILES [H+]
Reaction SMILES (left to right): CC(C)CCCCCCCCCCC[C@@H](O)[C@@H]([NH3+])CO.NC1=NC=NC2=C1N=CN2[C@@H]1O[C@H](COP(=O)([O-])OP(=O)([O-])OP(=O)([O-])[O-])[C@@H](O)[C@H]1O>>CC(C)CCCCCCCCCCC[C@@H](O)[C@@H]([NH3+])COP(=O)([O-])[O-].NC1=NC=NC2=C1N=CN2[C@@H]1O[C@H](COP(=O)([O-])OP(=O)([O-])[O-])[C@@H](O)[C@H]1O.[H+]
Status: approved, chemically balanced.
Gene Ontology function: GO:0008481 sphingosine kinase activity
Specific form of: a sphingoid base + ATP = a sphingoid 1-phosphate + ADP + H(+) (RHEA:51496)

Enzymes curated in Swiss-Prot (1 proteins, 1 organisms):
- Caenorhabditis elegans: sphk-1, Sphingosine kinase 1 (Q18425; physiological direction left-to-right; curator inference)
